RHEA:86427: N-acetyl-D-glucosamine(in) = N-acetyl-D-glucosamine(out)

Left side:
- N-acetyl-D-glucosamine (inside): CHEBI:506227; formula C8H15NO6, charge 0; SMILES CC(=O)N[C@H]1C(O)O[C@H](CO)[C@@H](O)[C@@H]1O
Right side:
- N-acetyl-D-glucosamine (outside): CHEBI:506227; formula C8H15NO6, charge 0; SMILES CC(=O)N[C@H]1C(O)O[C@H](CO)[C@@H](O)[C@@H]1O
Reaction SMILES (left to right): CC(=O)N[C@H]1C(O)O[C@H](CO)[C@@H](O)[C@@H]1O>>CC(=O)N[C@H]1C(O)O[C@H](CO)[C@@H](O)[C@@H]1O
Status: approved, transport across a membrane, chemically balanced.

Enzymes curated in Swiss-Prot (5 proteins, 5 organisms):
- Homo sapiens (Human): UNC93A, N-acetylglucosamine transporter UNC93A (Q86WB7; experimental; PMID:41075780)
- Bos taurus (Bovine): UNC93A, N-acetylglucosamine transporter UNC93A (A2VE54; by similarity)
- Danio rerio (Zebrafish) (Brachydanio rerio): unc93a, N-acetylglucosamine transporter UNC93A (Q5SPF7; by similarity)
- Mus musculus (Mouse): Unc93a, N-acetylglucosamine transporter UNC93A (Q710D3; by similarity)
- Xenopus laevis (African clawed frog): unc93a, N-acetylglucosamine transporter UNC93A (Q6DDL7; by similarity)

Literature: PMID:41075780
